Reaction: C142 Medium chain length Polyhydroxyalkanoate (MNXM1092043) + CoA (MNXM727276) = Pre existent Polyhydroxyalkanoate granule (MNXM1092425) + 3 hydroxy 5Z 8Z tetradecedienyl CoA (MNXM1092467)
Not balanced or not checked.
Compounds:
- C142 Medium chain length Polyhydroxyalkanoate (MNXM1092043; biggM:C142PHA)
- CoA (MNXM727276; chebi:57287), C21H32N7O16P3S, charge -4, SMILES CC(C)(COP(=O)([O-])OP(=O)([O-])OC[C@H]1O[C@@H](N2C=NC3=C2N=CN=C3N)[C@H](O)[C@@H]1OP(=O)([O-])[O-])[C@@H](O)C(=O)NCCC(=O)NCCS
- Pre existent Polyhydroxyalkanoate granule (MNXM1092425; biggM:PHAg)
- 3 hydroxy 5Z 8Z tetradecedienyl CoA (MNXM1092467; biggM:R_3htd58coa)

The same reaction in each source database:
- BiGG: Coenzyme A + C142 Medium chain length Polyhydroxyalkanoate = Pre existent Polyhydroxyalkanoate granule + 3 hydroxy  5Z 8Z  tetradecedienyl CoA

Names: Poly 3 hydroxyalkanoate polymerase

Source identifiers: BiGG PHAP2C142
MetaNetX MNXR160614
